CD274: innate immunity interactions
Curated in InnateDB. Organism: Homo sapiens.

PDCD1 (PD-1) physically associates with CD274 (PDL-1) (physical association). x-ray crystallography, PMID 21422170